Model for import of lumenal apicoplast proteins via the secretory system

Organism: Plasmodium falciparum 3D7
Source: Malaria Parasite Metabolic Pathways (MPMP)

Roles in the map and the genes that fill them:
- ATG8: PF3D7_1019900 (autophagy-related protein 8)
- CDC48 (EC 3.6.4.6): PF3D7_0711000 (AAA family ATPase, CDC48 subfamily)
- ClpB1: PF3D7_0816600 (chaperone protein ClpB1)
- ClpB2: PF3D7_1116800 (heat shock protein 101 chaperone protein ClpB2)
- DER1: PF3D7_1032500 (DER1-like protein, putative); PF3D7_1452300 (DER1-like protein)
- DUB (EC 3.4.19.12): PF3D7_1319100 (ubiquitin carboxyl-terminal hydrolase mindy, putative)
- E1 (EC 6.2.1.45): PF3D7_1333200 (ubiquitin-activating enzyme)
- E1 (EC 2.7.7.-): PF3D7_1365400 (adenylyltransferase and sulfurtransferase uba4, putative)
- E2 (EC 6.3.2.19): PF3D7_1345500 (ubiquitin-conjugating enzyme E2)
- E3 (EC 6.3.2.19): PF3D7_0312100 (E3 ubiquitin-protein ligase, putative)
- PUBL (EC 6.3.2.19): PF3D7_1345500 (ubiquitin-conjugating enzyme E2)
- SEC61: PF3D7_0210000 (secretory complex protein 61 gamma subunit); PF3D7_0821800 (protein transport protein SEC61 subunit beta); PF3D7_1346100 (protein transport protein SEC61 subunit alpha)
- SPP (EC 3.4.21.89): PF3D7_1457000 (signal peptide peptidase)
- TIC20: PF3D7_1144700 (apicoplast import protein Tic20, putative)
- TIC22: PF3D7_0529300 (apicoplast TIC22 protein)
- TOC75: PF3D7_1234600 (protein TOC75, putative)
- UFD1: PF3D7_0524800 (ubiquitin fusion degradation protein 1, putative); PF3D7_0916500 (ubiquitin fusion degradation protein 1); PF3D7_1418000 (ubiquitin fusion degradation protein UFD1, putative)

Category: Physiology > Apicoplast functions
